Pathway figure: Versatile mechanistic role of GM-CSF⁺ Th cells in the pathogenesis of miscellaneous autoimmune diseases
Paper: GM-CSF+ Th: a central player in autoimmunity. Sha-Sha Fan, et al. Theranostics. 2025;15(18). PMC12486991, F5
Text mining of the figure suggests these Homo sapiens genes: TH, CXCL9, CXCL10, CXCL11, CCR2, FLT3, MPO, CCL2, MMP1, MMP13, MMP12, EPO, CCL20, CXCL8, CXCL2

Caption: The versatile mechanistic role of GM-CSF⁺ Th cells in the pathogenesis of miscellaneous autoimmune diseases. GM-CSF⁺ Th cells orchestrate a central inflammatory hub that drives a wide range of autoimmune diseases. By activating a common set of myeloid effector cells, including macrophages, neutrophils, and eosinophils, this pathway can induce shared while tissue-specific pathologies. The specific clinical manifestations, be it the β-cell destruction in type 1 diabetes, joint inflammation in spondylitis, epithelial damage in pustular psoriasis and ulcerative colitis, or renal failure in crescentic glomerulonephritis, is determined by the target organ and the precise downstream inflammatory mediators that are engaged. Created in BioRender. Meng, X. (2025) https://BioRender.com/o6m32us
